2-(4'-Chlorophenyl)-3,3-dichloropropenoate <=> 4-Chloroacetophenone
KEGG reaction R05480

## Equation
2-(4'-Chlorophenyl)-3,3-dichloropropenoate <=> 4-Chloroacetophenone

## Compounds
  2-(4'-Chlorophenyl)-3,3-dichloropropenoate (C06646, C9H5Cl3O2)
  4-Chloroacetophenone (C06647, C8H7ClO)

## Substrate-product pairs
  2-(4'-Chlorophenyl)-3,3-dichloropropenoate / 4-Chloroacetophenone (RC02900)

## Comment
  multi-step reaction (decarboxylation and dechlorination)
